EC 2.4.1.91: flavonol 3-O-glucosyltransferase (BRENDA) (part 1 of 2)
Reaction: UDP-glucose + a flavonol = UDP + a flavonol 3-O-beta-D-glucoside
Class: Transferases > Glycosyltransferases > Hexosyltransferases
Synonyms: 2,4,5-trichlorophenol detoxifying O-glucosyltransferase, 3GlcT, 3GT, CsUGT78A1, DicGT1, F3GT, FaGT6, FaGT7, flavonoid 3-O-glucosyltransferase, flavonoid 3-O-glycosyltransferase, flavonoid-3-O-glucosyltransferase, flavonol 3-O-glucosyltransferase, flavonol 3-O-GT, glucosyltransferase, uridine diphosphoglucose-flavonol 3-O-, GT-I, GT1, GTI, More, RUGT-10, UDP flavonoid/triterpene GT, UDP glucose-flavonoid 3-O-glucosyltransferase, UDP glucose: flavonoid-3-O-glucosyltransferase, UDP glucose:flavonoid 3-O-glucosyltransferase, UDP-glucose: flavonoid 3-O-glucosyltransferase, UDP-glucose: flavonoid 3-O-glucosyltransferase gene, UDP-glucose:flavonoid 3-O-glucosyltransferase, UDP-glucose:flavonoid 3-O-glycosyltransferase, UDP-glucose:flavonol 3-O-glucosyltransferase, UDPG:flavonoid-3-O-glucosyltransferase, UDPglucose:flavonoid 3-O-glycosyltransferase, UDPglucose:flavonol O3-D-glucosyltransferase, UF3GT, UFGT, UFGT3, UGT706C1, UGT707A3, UGT71G1, UGT78K1, uridine 5'-diphosphate-glucose:flavonoid 3-O-glucosyltransferase, uridine diphosphat-glucose:flavonoid 3-O-glycosyltransferase, VL3GT
KEGG pathways: Anthocyanin biosynthesis; Biosynthesis of secondary metabolites; Flavone and flavonol biosynthesis
MetaCyc pathways: anthocyanidin modification (Arabidopsis); anthocyanin biosynthesis (delphinidin 3-O-glucoside); anthocyanin biosynthesis (pelargonidin 3-O-glucoside); daphnetin modification; flavonol acylglucoside biosynthesis I - kaempferol derivatives; flavonol acylglucoside biosynthesis II - isorhamnetin derivatives; flavonol acylglucoside biosynthesis III - quercetin derivatives; kaempferol gentiobioside biosynthesis; kaempferol glycoside biosynthesis (Arabidopsis); kaempferol triglucoside biosynthesis; myricetin gentiobioside biosynthesis; phenolic malonylglucosides biosynthesis; quercetin diglycoside biosynthesis (pollen-specific); quercetin gentiotetraside biosynthesis; quercetin glucoside biosynthesis (Allium); quercetin glycoside biosynthesis (Arabidopsis); quercetin triglucoside biosynthesis; rose anthocyanin biosynthesis II (via cyanidin 3-O-beta-D-glucoside); rutin biosynthesis; superpathway of anthocyanin biosynthesis (from cyanidin and cyanidin 3-O-glucoside)

Nakajima, J.I.; Tanaka, Y.; Yamazaki, M.; Saito, K. Reaction mechanism from leucoanthocyanidin to anthocyanidin 3-glucoside, a key reaction for coloring in anthocyanin biosynthesis (2001), J. Biol. Chem., 276, 25797-25803.
Organisms: Petunia sp.
Natural substrates and products: UDPglucose + a flavonol -> UDP + a flavonol 3-O-D-glucoside (in the conversion from colorless leucoanthocyanidin to colored anthocyanidin 3-glucoside, at least two enzymes, anthocyanidin synthase and UDP-glucose:flavonoid 3-O-glucosyltransferase, are postulated to be involved)
Cloning: expression in Escherichia coli

Kleinehollenhorst, G.; Behrens, H.; Pegels, G.; Strunk, N.; Wiermann, R. Formation of flavonol 3-O-diglycosides and flavonol 3-O-triglycosides by enzyme extracts from anthers of Tulipa cv apeldoorn - characterization and activity of 3 different O-glycosyltransferases during anther development (1982), Z. Naturforsch. C, 37c, 587-599.
Organisms: Tulipa hybrid cultivar
Protein: cv. Apeldoorn
Substrates and products: UDP-alpha-D-glucose + isorhamnetin <=> UDP + isorhamnetin 3-O-beta-D-glucoside (isorhamnetin is the best acceptor); UDPgalactose + isorhamnetin <=> UDP + isorhamnetin 3-O-glucoside (isorhamnetin is the best acceptor, 45% of the activity compared to reaction with UDPglucose); UDPglucose + kaempferol <=> UDP + kaempferol 3-O-glucoside (45% of the activity with isorhamnetin); UDPglucose + kaempferol-4'-O-methylether <=> UDP + ? (13% of the activity with isorhamnetin); UDPglucose + quercetin <=> UDP + quercetin 3-O-glucoside (93% of the activity with isorhamnetin); UDPglucose + rutin <=> UDP + rutin 3-O-glucoside (4% of the activity with isorhamnetin)
Activators (+): 2-mercaptoethanol (1 mM, activation to 120%); dithioerythritol (1 mM, activation to 124%); glutathione (1 mM, activation to 118%); sucrose (5%, activation to 123%)
Inhibitors (-): PCMB
Source tissue: anther
Molecular weight: 40000 Da (gel filtration)
pH optimum: 8.5-9
Purification: partial

Sutter, A.; Grisebach, H. UDP-glucose: flavonol 3-0-glucosyltransferase from cell suspension cultures of parsley (1973), Biochim. Biophys. Acta, 309, 289-295.
Organisms: Petroselinum crispum
Natural substrates and products: UDPglucose + a flavonol -> UDP + a flavonol 3-O-D-glucoside (the enzyme is involved in the flavone glycoside pathway in parsley. Enzyme activity is increased by prior illumination of the cell cultures, maximal activity is reached about 24 h after onset of illumination)
Substrates and products: no activity with dihydroquercetin; UDPglucose + 3'-O-methylquercetin -> UDP + 3'-O-methylquercetin 3-O-glucoside (28% of the activity with quercetin); UDPglucose + 4,7-dihydroxyflavonol -> UDP + 4,7-dihydroxyflavonol 3-O-glucoside (27% of the activity with quercetin); UDPglucose + 5-deoxyquercetin -> UDP + 5-deoxyquercetin 3-O-glucoside (57% of the activity with quercetin); UDPglucose + kaempferol -> UDP + kaempferol 3-O-glucoside (70% of the activity with quercetin); UDPglucose + kaempferol-4'-O-methylether -> UDP + ? (57% of the activity with quercetin); UDPglucose + quercetin -> UDP + quercetin 3-O-glucoside (quercetin is the best acceptor)
Activators (+): glycine-HCl (glycine-HCl buffer stimulates about 2fold at pH 9 in comparison with Tris-HCl buffer)
Inhibitors (-): enzyme is inhibited in the crude extract
KM: 0.001 mM for quercetin (less than 0.001 mM); 0.5 mM for UDPglucose
Source tissue: cell suspension culture
pH optimum: 8 (broad pH-optimum around pH 8)

Ishikura, N.; Mato, M. Partial purification and some properties of flavonol 3-O-glycosyltransferases from seedlings of Vigna mungo, with special reference to the formation of kaempferol 3-O-galactoside and 3-O-glucoside (1993), Plant Cell Physiol., 34, 329-335.
Organisms: Vigna mungo
Substrates and products: UDP-alpha-D-glucose + isorhamnetin -> UDP + isorhamnetin 3-O-beta-D-glucoside; UDP-alpha-D-glucose + isorhamnetin -> UDP + isorhamnetin 3-O-beta-D-glucoside (108% of the activity with kaempferol); UDP-alpha-D-glucose + kaempferol 7-O-glucoside -> UDP + kaempferol 3,7-O-diglucoside (10% of the activity with kaempferol); UDP-alpha-D-glucose + quercetin 7-O-beta-D-glucoside -> UDP + quercetin 3,7-O-di-beta-D-glucoside (12% of the activity with kaempferol); UDPglucose + kaempferol -> UDP + kaempferol 3-O-glucoside; UDPglucose + kaempferol 5,7,4'-trimethyl ether -> UDP + kaempferol 5,7,4'-trimethyl ether 3-O-glucoside (9% of the activity with kaempferol); UDPglucose + kaempferol-4'-O-methylether -> UDP + ? (42% of the activity with kaempferol); UDPglucose + myricetin -> UDP + myrecetin 3-O-glucoside (20% of the activity with kaempferol); UDPglucose + quercetin -> UDP + quercetin 3-O-glucoside; UDPglucose + quercetin -> UDP + quercetin 3-O-glucoside (95% of the activity with quercetin); UDPglucose + quercetin 5-methyl ether -> UDP + quercetin 5-methyl ether 3-O-glucoside (7% of the activity with kaempferol); UDPglucose + rhamnetin -> UDP + rhamnetin 3-O-glucoside (98% of the activity with kaempferol)
Activators (+): 2-mercaptoethanol (14 mM, stimulates); 2-mercaptoethanol (14 mM, activation to 157%); dithioerythritol (10 mM, activation to 215%); EDTA (1 mM, activation to 173%)
Inhibitors (-): CaCl2 (10 mM, 17% inhibition); CoCl2 (1 mM, 35% inhibition); Cu2+ (1 mM CuCl2, 96% inhibition); iodoacetate; KCl (10 mM, 17% inhibition); Mg2+ (1 mM MgCl2, 18% inhibition); Mn2+ (10 mM MnCl2, 35% inhibition); NEM; PCMB; Phenylmercuriacetate; Zn2+ (1 mM ZnCl2, 96% inhibition)
KM: 0.00067 mM for kaempferol; 0.69 mM for kaempferol; 1.67 mM for UDP-D-glucose
Source tissue: seedling
Molecular weight: 43000 Da (gel filtration)
pH optimum: 7.5 (in histidine-HCl buffer); 8 (in imidazole-HCl buffer)
Storage: -20°C, 20 mM imidazole-HCl, pH 8.0, 14 mM 2-mercaptoethanol, 10% glycerol, 35% loss of activity after 2 days, 61% loss of activity after 1 week
Purification: partial

Ishikura, N.; Kazumi, Y. detection and characterization of UDP-glucose:flavonoid O-glucosyltransferases in the leaves of Prunus yedoensis Matsum (1990), Plant Cell Physiol., 31, 1109-1115.
Organisms: Prunus yedoensis, Prunus yedoensis Matsum
Protein: Matsum [Prunus yedoensis, Prunus yedoensis Matsum]
Substrates and products: only UDPglucose can serve as glucosyl donor [Prunus yedoensis, Prunus yedoensis Matsum]; UDPglucose + quercetin -> UDP + quercetin 3-O-glucoside [Prunus yedoensis, Prunus yedoensis Matsum]
Metals and ions: Mg2+ (1 mM, stimulates) [Prunus yedoensis]
Inhibitors (-): Cu2+ (1 mM) [Prunus yedoensis]; Zn2+ (1 mM) [Prunus yedoensis]
KM: 0.00121 mM for quercetin [Prunus yedoensis]; 0.0098 mM for UDPglucose [Prunus yedoensis]
Source tissue: leaf [Prunus yedoensis]
Molecular weight: 51000 Da (gel filtration) [Prunus yedoensis]
pH optimum: 7.5 [Prunus yedoensis]

Poulton, J.E.; Kauer, M. Identification of an UDP-glucose:flavonool 3-O-glucosyl-transferase from cell suspension sultures of soybean (Glycine max L.) (1977), Planta, 136, 53-59.
Organisms: Glycine max
Substrates and products: no activity observed with cinnamic acids or simple phenols; UDP-alpha-D-glucose + isorhamnetin -> UDP + isorhamnetin 3-O-beta-D-glucoside; UDPglucose + fisetin -> UDP + fisetin 3-O-glucoside; UDPglucose + kaempferol -> UDP + kaempferol 3-O-glucoside; UDPglucose + quercetin -> UDP + quercetin 3-O-glucoside
KM: 0.126 mM for quercetin; 0.172 mM for kaempferol; 0.2 mM for isorhamnetin; 0.27 mM for fisetin; 0.3 mM for UDPglucose
Source tissue: cell suspension culture (the specific activity increases with age of the culture, reaching a maximum late in the growth cycle)
pH optimum: 8.5

Sutter, A.; Grisebach, H. Free reversibility of the UDP-glucose: flavonol 3-O-glucosyltransferase reaction (1975), Arch. Biochem. Biophys., 167, 444-447.
Organisms: Petroselinum crispum
Substrates and products: UDPglucose + quercetin <=> UDP + quercetin 3-O-glucoside

Hrazdina, G. Purification and properies of a UDPglucose: flavonoid 3-O-glucosyltransferase from Hippeastrum petals (1988), Biochim. Biophys. Acta, 955, 301-309.
Organisms: Hippeastrum sp.
Substrates and products: UDP-glucose + isosakuranetin -> UDP + ? (at 11.2% the activity with kaempferol); UDP-glucose + pelargonidin -> UDP + pelargonidin 3-O-glucoside (at 4% the activity with kaempferol); UDPglucose + apigenin -> UDP + apigenin 3-O-glucoside (at 4.2% the activity with kaempferol); UDPglucose + cyanidin -> UDP + cyanidin 3-O-glucoside (at 5% the activity with kaempferol); UDPglucose + dihydrokaempferol -> UDP + dihydrokaempferol 3-O-glucoside (9.6% of the activity with kaempferol); UDPglucose + dihydroquercetin -> UDP + dihydroquercetin 3-O-glucoside; UDPglucose + kaempferol -> UDP + kaempferol 3-O-glucoside; UDPglucose + malvidin -> UDP + malvidin 3-O-glucoside (at 4% the activity with kaempferol); UDPglucose + naringenin -> UDP + naringenin 3-O-glucoside (at 3.2% the activity with kaempferol); UDPglucose + quercetin -> UDP + quercetin 3-O-glucoside (61.2% of the activity with kaempferol)
KM: 0.0125 mM for kaempferol; 0.07 mM for quercetin (about); 0.07 mM for cyanidin (about); 1 mM for UDPglucose
Source tissue: petal
Subunits: dimer (2 * 24500, SDS-PAGE)
Molecular weight: 24500 Da (2 * 24500, SDS-PAGE); 49000 Da (gel filtration)
pH optimum: 5
pH range: 4-9 (pH 4.0: about 60% of maximal activity, pH 9.0: about 70% of maximal activity)

Sun, Y.; Hrazdina, G. Isolation and characterization of a UDPglucose:flavonol O3-glucosyltransferase from illuminated red cabbage (Brassica oleracea cv. Red Danish) seedlings (1991), Plant Physiol., 95, 570-576.
Organisms: Brassica oleracea
Protein: cv. Red Danish
Natural substrates and products: UDPglucose + a flavonol -> UDP + a flavonol 3-O-D-glucoside (enzyme is specific for flavonol glucoside biosynthesis)
Substrates and products: UDPglucose + kaempferol -> UDP + kaempferol 3-O-glucoside; UDPglucose + quercetin -> UDP + quercetin 3-O-glucoside
KM: 0.007 mM for quercetin; 0.012 mM for kaempferol; 0.18 mM for UDPglucose
Source tissue: seedling
Subunits: dimer (2 * 59000, SDS-PAGE)
Molecular weight: 59000 Da (gel filtration)
pH optimum: 5.8-6.2
pH range: 4.5-8 (pH 4.5: about 80% of maximal activity, pH 8.0: about 55% of maximal activity)

Larson, R.L. Comparison of UDP-glucose:flavonoid 3-O-glucosyltransferase (UFGT) gene sequences between white grapes (Vitis vinifera) and their sports with red skin (1971), Phytochemistry, 10, 3073-3076.
Organisms: Vitis vinifera
Natural substrates and products: UDPglucose + a flavonol -> UDP + a flavonol 3-O-D-glucoside (the enzyme is critical for anthocyanin biosynthesis in the grape berry)
Source tissue: exocarp (gene expression in the red-skin sports seems to be the result of a mutation in this gene or a mutation in a regulatory gene controlling its expression)

Ishikura, N.; Yang, Z.Q. Multiple forms of flavonol O-glucosyltransferases in young leaves of Euonymus alatus f. ciliato-denatus (1994), Phytochemistry, 36, 1139-1145.
Organisms: Euonymus alatus
Protein: f. Ciliato-dentatus
Substrates and products: UDP-alpha-D-glucose + isorhamnetin -> UDP + isorhamnetin 3-O-beta-D-glucoside; UDP-alpha-D-glucose + kaempferol 7-O-glucoside -> UDP + kaempferol 3,7-O-diglucoside (isoenzyme F3GT1: 6% of the activity with kaempferol, isoenzyme F3GT2: 5% of the activity with kaempferol); UDP-alpha-D-glucose + quercetin 7-O-beta-D-glucoside -> UDP + quercetin 3,7-O-di-beta-D-glucoside (isoenzyme F3GT1: 6% of the activity with kaempferol, isoenzyme F3GT2: 6% of the activity with kaempferol); UDPglucose + 3,5,7-trihydroxyflavanone -> UDP + 3,5,7-trihydroxyflavanone 3-O-glucoside (isoenzyme F3GT1: 22% of the activity with kaempferol, isoenzyme F3GT2: 12% of the activity with kaempferol); UDPglucose + 7,4'-dihydroxyflavonol -> UDP + 7,4'-dihydroxyflavonol 3-O-glucoside (isoenzyme F3GT1: 33% of the activity with kaempferol, isoenzyme F3GT2: 34% of the activity with kaempferol); UDPglucose + dihydrokaempferol -> UDP + dihydrokaempferol 3-O-glucoside (isoenzyme F3GT1: 7% of the activity with kaempferol, isoenzyme F3GT2: 7% of the activity with kaempferol); UDPglucose + dihydroquercetin -> UDP + dihydroquercetin 3-O-glucoside (isoenzyme F3GT1: 3% of the activity with kaempferol, isoenzyme F3GT2: 2% of the activity with kaempferol); UDPglucose + fisetin -> UDP + fisetin 3-O-glucoside; UDPglucose + kaempferol -> UDP + kaempferol 3-O-glucoside; UDPglucose + kaempferol 5,7,4'-trimethyl ether -> UDP + kaempferol 5,7,4'-trimethyl ether 3-O-glucoside (isoenzyme F3GT1: 52% of the activity with kaempferol, isoenzyme F3GT2: 11% of the activity with kaempferol); UDPglucose + kaempferol-4'-O-methylether -> UDP + ?; UDPglucose + myricetin -> UDP + myrecetin 3-O-glucoside; UDPglucose + quercetin -> UDP + quercetin 3-O-glucoside; UDPglucose + quercetin 5-methyl ether -> UDP + quercetin 5-methyl ether 3-O-glucoside (isoenzyme F3GT1: 38% of the activity with kaempferol, isoenzyme F3GT2: 25% of the activity with kaempferol); UDPglucose + rhamnetin -> UDP + rhamnetin 3-O-glucoside (isoenzyme F3GT1: 20% of the activity with kaempferol, isoenzyme F3GT2: 82% of the activity with kaempferol)
Metals and ions: Mg2+ (10 mM, slight stimulatory effect on isoenzyme F3GT1 and F3GT2)
Activators (+): 2-mercaptoethanol (14 mM, activation of isoenzyme F3GT1 to 160%, activation of isoenzyme F3GT2 to 136%); EDTA (slight activation)
Inhibitors (-): CaCl2 (10 mM, 9% inhibition); CoCl2 (1 mM, 50% inhibition of isoenzyme F3GT1 and 25% inhibition of isoenzyme F3GT2); Cu2+ (1 mM CuCl2, 93% inhibition of isoenzyme F3GT1 and 94% inhibition of isoenzyme F3GT2); dithioerythritol; EDTA (10 mM, slight inhibition); iodoacetamide; iodoacetate; KCl (10 mM, 9-10% inhibition); Mn2+ (10 mM MnCl2, 52% inhibition of isoenzyme F3GT1 and 28% inhibition of isoenzyme F3GT2); NEM; PCMB; Phenylmercuriacetate; Zn2+ (1 mM ZnCl2, 93% inhibition of isoenzyme F3GT1 and 94% inhibition of isoenzyme F3GT2)
Source tissue: leaf (young)
Molecular weight: 48000 Da (gel filtration)
pH optimum: 7.5
Purification: isoenzyme F3GT1 and F3GT2

Schwinn, K.E.; Davies, K.M.; Deroles, S.C.; Markham, K.R.; Miller, R.M.; Bradley, J.M.; Manson, D.G.; Given, N.K. Expression of an Antirrhinum majus UDP-glucose:flavonoid-3-O-glucosyltransferase transgene alters flavonoid glycosylation and acylation in lisianthus (Eustoma grandiflorum Grise.) (1997), Plant Sci., 125, 53-61.
Organisms: Antirrhinum majus
Cloning: a binary vector containing an UDPglucose:flavonoid-3-O-glucosyltransferase cDNA under the control of the cauliflower mosaic virus 35S promoter is used to transform Eustoma grandiflorum Grise. Of four independent transgenic lines recovered, one produces high levels of the UDPglucose:flavonoid-3-O-glucosyltransferase transcript and synthesizes 3-O-glucosylated anthocyanins novel to Eusoma grandiflorum, as well as enhanced levels of 3-O-glucosylated flavonols

Ford, C.M.; Boss, P.K.; Hoj, P.B. Cloning and characterization of Vitis vinifera UDP-glucose:flavonoid 3-O-glucosyltransferase, a homolog of the enzyme encoded by the maize bronze-1 locus that may primarily serve to glucosylate anthocyanidins in vivo (1998), J. Biol. Chem., 273, 9224-9233.
Organisms: Vitis vinifera
Natural substrates and products: UDPglucose + a flavonol -> UDP + a flavonol 3-O-D-glucoside (the principal, if not only, role of the enzyme is to glucosylate anthocyanidins in red fruit during ripening)
Substrates and products: only UDPglucose can serve as glucosyl donor; UDP-glucose + delphinidin -> UDP + delphinidin 3-O-glucoside; UDPglucose + cyanidin -> UDP + cyanidin 3-O-glucoside; UDPglucose + malvidin -> UDP + malvidin 3-O-glucoside; UDPglucose + quercetin -> UDP + quercetin 3-O-glucoside
Inhibitors (-): Cu2+; Mg2+; Zn2+
KM: 0.015 mM for quercetin (recombinant enzyme); 0.016 mM for delphinidin (recombinant enzyme); 0.03 mM for cyanidin (recombinant enzyme); 0.0357 mM for malvidin (recombinant enzyme); 1.9 mM for UDPglucose (recombinant enzyme)
Source tissue: fruit; leaf
pH optimum: 8 (reaction with quercetin or cyanidin)
Stability: at least three freeze-thaw cycles can be tolerated without apparent loss of activity
Storage: -20°C or 4°C, the recombinant enzyme is stable for at least 120 h; -80°C, stable for many months
Purification: recombinant enzyme

Yamazaki, M.; Yamagishi, E.; Gong, Z.; Fukuchi-Mizutani, M.; Fukui, Y.; Tanaka, Y.; Kusumi, T.; Yamaguchi, M.; Saito, K. Two flavonoid glucosyltransferases from Petunia hybrida: molecular cloning, biochemical properties and developmentally regulated expression (2002), Plant Mol. Biol., 48, 401-411.
Organisms: Petunia x hybrida, Petunia x hybrida Surfinia Purple
Natural substrates and products: UDPglucose + a flavonol -> UDP + a flavonol 3-O-D-glucoside (the enzyme is responsible for the glycosylation of anthocyanidins to produce stable molecules in the anthocyanin biosynthetic pathway) [Petunia x hybrida, Petunia x hybrida Surfinia Purple]
Source tissue: flower (mRNA expression increases in the early developmental stages, reaching the maximum at the stage before flower opening) [Petunia x hybrida]

Ishikura, N.; Yang, Z.Q.; Teramoto, S. UDP-D-glucose:flavonol 3-O- and 7-O-glucosyl transferases from young leaves of Paederia seandens var. mairei (1993), Z. Naturforsch. C, 48, 563-569.
Organisms: Paederia scandens
Protein: var. Mairei
Substrates and products: UDP-alpha-D-glucose + isorhamnetin -> UDP + isorhamnetin 3-O-beta-D-glucoside (71% of the activity with kaempferol); UDPglucose + kaempferol -> UDP + kaempferol 3-O-glucoside; UDPglucose + kaempferol 5,7,4'-trimethyl ether -> UDP + kaempferol 5,7,4'-trimethyl ether 3-O-glucoside (4% of the activity with kaempferol); UDPglucose + myricetin -> UDP + myrecetin 3-O-glucoside (43% of the activity with kaempferol); UDPglucose + quercetin -> UDP + quercetin 3-O-glucoside (76% of the activity with kaempferol); UDPglucose + rhamnetin -> UDP + rhamnetin 3-O-glucoside (70% of the activity with kaempferol)
Activators (+): 2-mercaptoethanol (14 mM, stimulates to 134%)
Inhibitors (-): Cu2+; dithioerythritol; iodoacetamide; iodoacetate; NEM; PCMB; Zn2+
KM: 0.00114 mM for kaempferol; 0.0133 mM for UDPglucose
Source tissue: leaf (young)
Molecular weight: 43000 Da (gel filtration)
pH optimum: 7.5 (Tris-HCl buffer); 8 (imidazole-HCl buffer)
Storage: -20°C, 20 mM Tris-HCl, pH 7.5, 14 mM 2-mercaptoethanol, 10% glycerol, 15% loss of activity after 2 days
Purification: partial

Brazier, M.; Cole, D.J.; Edwards, R. Partial purification and characterization of a 2,4,5-trichlorophenol detoxifying O-glucosyltransferase from wheat (2003), Phytochemistry, 64, 419-424.
Organisms: Triticum aestivum
Substrates and products: UDP-alpha-D-glucose + 3-hydroxyflavone -> UDP + 3-[(beta-D-glucopyranosyl)oxy]-flavone (42% of the activity with 2,4,5-trichlorophenol); UDP-alpha-D-glucose + quercetin -> UDP + quercetin 3-O-beta-D-glucoside (33% of the activity with 2,4,5-trichlorophenol); UDP-glucose + 2',4'-dihydroxyflavone -> UDP + ? (8.3% of the activity with 2,4,5-trichlorophenol); UDP-glucose + 2'-hydroxyflavone -> UDP + 2'-hydroxyflavone 2'-beta-D-glucoside (15% of the activity with 2,4,5-trichlorophenol); UDP-glucose + 2,3,6-trichlorophenol -> UDP + 2,3,6-trichlorophenylglucoside (9% of the activity with 2,4,5-trichlorophenol); UDP-glucose + 2,4,5-trichlorophenol -> UDP + 2,4,5-trichlorophenylglucoside; UDP-glucose + 2,4,6-trichlorophenol -> UDP + 2,4,6-trichlorophenylglucoside (4% of the activity with 2,4,5-trichlorophenol); UDP-glucose + 2,4-dinitrophenol -> UDP + 2,4-dinitrophenylglucoside (2.4% of the activity with 2,4,5-trichlorophenol); UDP-glucose + 4'-hydroxyflavone -> UDP + 4'-hydroxyflavone 4'-beta-D-glucoside (4% of the activity with 2,4,5-trichlorophenol); UDP-glucose + 4-nitrophenol -> UDP + 4-nitrophenylglucoside (23% of the activity with 2,4,5-trichlorophenol); UDP-glucose + 5-hydroxyflavone -> UDP + 5-hydroxyflavone 5-beta-D-glucoside (2.7% of the activity with 2,4,5-trichlorophenol); UDP-glucose + 6-hydroxyflavone -> UDP + 6-hydroxyflavone 6-beta-D-glucoside (24% of the activity with 2,4,5-trichlorophenol); UDP-glucose + 7-hydroxyflavone -> UDP + 7-hydroxyflavone 7-beta-D-glucoside (4.8% of the activity with 2,4,5-trichlorophenol); UDP-glucose + apigenin -> UDP + apigenin 3-O-glucoside (8.7% of the activity with 2,4,5-trichlorophenol); UDP-glucose + coumestrol -> UDP + coumestrol 3-O-glucoside (33% of the activity with 2,4,5-trichlorophenol); UDP-glucose + genistein -> UDP + ? (7.4% of the activity with 2,4,5-trichlorophenol); UDP-glucose + luteolin -> UDP + ? (11% of the activity with 2,4,5-trichlorophenol); UDP-glucose + pentachlorophenol -> UDP + pentachlorophenylglucoside (4% of the activity with 2,4,5-trichlorophenol); UDP-glucose + phenol -> UDP + phenyglucoside (2.4% of the activity with 2,4,5-trichlorophenol)
KM: 0.0101 mM for quercetin; 0.0106 mM for 2,4,5-Trichlorophenol; 0.0124 mM for UDP-glucose (reaction with 2,4,5-trichlorophenol); 0.0618 mM for UDP-glucose (reaction with quercetin)
Specific activity: 0.000716 µmol/min/mg (activity with 2,4,5-trichlorophenol); 0.00143 µmol/min/mg (activity with quercetin)
Source tissue: shoot
Subunits: x * 53000, SDS-PAGE
Molecular weight: 53000 Da (x * 53000, SDS-PAGE)
pI: 5 (isoelectric focusing)
Purification: partial
Names used: 2,4,5-trichlorophenol detoxifying O-glucosyltransferase

Ogata, J.; Itoh, Y.; Ishida, M.; Yoshida, H.; Ozeki, Y. Cloning and heterologous expression of cDNAs encoding flavonoid glucosyltransferases from Dianthus caryophyllus (2004), Plant Biotechnol., 21, 367-375.
Organisms: Dianthus caryophyllus
Protein: DicGT1 (Q60FF2)
Substrates and products: UDPglucose + cyanidin -> UDP + cyanidin 3-O-glucoside; UDPglucose + quercetin -> UDP + quercetin 3-O-glucoside
Source tissue: petal (DicGT1 gene is expressed strongly in stages 2 to 4 during the development of petals in which anthocyanin synthesis occurs)
Cloning: expression in Escherichia coli
Names used: DicGT1

Offen, W.; Martinez-Fleites, C.; Yang, M.; Kiat-Lim, E.; Davis, B.G.; Tarling, C.A.; Ford, C.M.; Bowles, D.J.; Davies, G.J. Structure of a flavonoid glucosyltransferase reveals the basis for plant natural product modification (2006), EMBO J., 25, 1396-1405.
Organisms: Vitis vinifera
Protein: gene VvGT1
Natural substrates and products: UDP-alpha-D-glucose + kaempferol -> UDP + kaempferol 3-O-beta-D-glucoside; UDP-alpha-D-glucose + quercetin -> UDP + quercetin 3-O-beta-D-glucoside
Substrates and products: dTDP-glucose + quercetin -> dTDP + quercetin 3-O-beta-D-glucoside; dTDP-xylose + quercetin -> dTDP + quercetin 3-O-beta-D-xylose (low activity); GDP-glucose + quercetin -> GDP + quercetin 3-O-beta-D-glucoside (low activity); the enzyme catalyzes the addition of glucose from a UDP-glucose donor to the 3-O position, GT1 can also harness a wide panel of different UDP-sugars: UDP-5SGlc, UDP-Xyl, UDP-Man, UDP-Gal and UDP-GlcNAc (Table I), as well as GDP-Glc and dTDP-Xyl, substrate specificity of wild-type and mutant enzymes, overview, substrate binding structure, overview; UDP-5-thio-glucose + quercetin -> UDP + quercetin 3-O-5-thio-beta-D-glucoside (low activity); UDP-galactose + quercetin -> UDP + quercetin 3-O-beta-D-galactoside (low activity); UDP-mannose + quercetin -> UDP + quercetin 3-O-beta-D-mannoside (very low activity); UDP-N-acetylglucose + quercetin -> UDP + quercetin 3-O-N-acetylglucoside (low activity); UDP-xylose + quercetin -> UDP + quercetin 3-O-beta-D-xylose (low activity)
KM: 0.031 mM for quercetin; 0.042 mM for kaempferol
Variants: D374A (site-directed mutagenesis, inactive mutant); H20A (site-directed mutagenesis, inactive mutant); Q375H (site-directed mutagenesis, the mutant shows reduced activity compared to the wild-type enzyme); Q375N (site-directed mutagenesis, the mutant shows reduced activity compared to the wild-type enzyme); Q375N/T141A (site-directed mutagenesis, the mutant shows reduced activity compared to the wild-type enzyme); T141A (site-directed mutagenesis, the mutant shows reduced activity compared to the wild-type enzyme)
pH optimum: 7.8 (assay at)
Temperature optimum: 37 °C (assay at)
Crystal structure: purified recombinant detagged enzyme bound to UDP-2-fluoroglucose and kaempferol, or with UDP and quercetin, hanging drop method, 4.8 mg/ml protein in 5 mM Tris (2-carboxyethyl) phosphine HCl, 10 mM TrisCl, pH 8.3, diluted 1:1 with mother liquor which contains 1822% polyethylene glycol 10 000, 0.1M Bis-Tris propane, pH 7.0, and 00.5% v/v Pluronic F-68, crystals appear within 24 h, X-ray diffraction structure determination and analysis at 2.2 A resolution
Cloning: gene VvGT1, expression of His-tagged enzyme in Escherichia coli
Purification: recombinant His-tagged enzyme from Escherichia coli to homogeneity, the His-tag is cleaved off
Names used: GT1; UDPglucose:flavonoid 3-O-glycosyltransferase

Halbwirth, H.; Puhl, I.; Haas, U.; Jezik, K.; Treutter, D.; Stich, K. Two-phase flavonoid formation in developing strawberry (Fragaria x ananassa) fruit (2006), J. Agric. Food Chem., 54, 1479-1485.
Organisms: Fragaria x ananassa
Protein: cv. Elsanta
Natural substrates and products: the enzyme is involved in flavonoid biosynthesis, overview; UDP-alpha-D-glucose + cyanidin -> UDP + cyanidin 3-O-beta-D-glucoside; UDP-alpha-D-glucose + kaempferol -> UDP + kaempferol 3-O-beta-D-glucoside; UDP-alpha-D-glucose + pelargonidin -> UDP + pelargonidin 3-O-beta-D-glucoside; UDP-alpha-D-glucose + quercetin -> UDP + quercetin 3-O-beta-D-glucoside
Localisation: soluble
Source tissue: fruit (in different stage of ripening)
pH optimum: 7.2-7.3 (assay at)
Temperature optimum: 30 °C (assay at)
Purification: native enzyme from fruits, partially
Names used: F3GT; flavonoid 3-O-glucosyltransferase

Kim, J.H.; Shin, K.H.; Ko, J.H.; Ahn, J.H. Glucosylation of flavonols by Escherichia coli expressing glucosyltransferase from rice (Oryza sativa) (2006), J. Biosci. Bioeng., 102, 135-137.
Organisms: Oryza sativa
Protein: gene RF5
Natural substrates and products: UDP-alpha-D-glucose + kaempferol -> UDP + kaempferol 3-O-beta-D-glucoside; UDP-alpha-D-glucose + quercetin -> UDP + quercetin 3-O-beta-D-glucoside; UDP-glucose + isorhamnetin -> UDP + isorhamnetin 3-O-beta-D-glucoside
KM: kinetics, recombinant enzyme
pH optimum: 7 (assay at)
Temperature optimum: 28 °C (assay at)
Cloning: gene RF5, functional expression in Escherichia coli

Shao, H.; He, X.; Achnine, L.; Blount, J.W.; Dixon, R.A.; Wang, X. Crystal structures of a multifunctional triterpene/flavonoid glycosyltransferase from Medicago truncatula (2005), Plant Cell, 17, 3141-3154.
Organisms: Medicago truncatula
Protein: Q5IFH7
Reaction and mechanism: UDP-glucose + a flavonol = UDP + a flavonol 3-O-beta-D-glucoside (His22 acts as the catalytic base, and Asp121 is a key residue that may assist deprotonation of the acceptor by forming an electron transfer chain with the catalytic base, both residues, as well as Glu381, are essential in donor substrate binding and enzyme activity, acceptor substrate binding site structure)
Natural substrates and products: UDP-alpha-D-glucose + quercetin -> UDP + quercetin 3-O-beta-D-glucoside
Variants: D121A (site-directed mutagenesis, inactive mutant); D121N (site-directed mutagenesis, inactive mutant); E381A (site-directed mutagenesis, inactive mutant); H22A (site-directed mutagenesis, inactive mutant)
Subunits: the structure of UGT71G1 consists of two N- and C-terminal domains with similar Rossmann-type folds and belongs to the GT-B fold, the N-terminal domain contains a central seven-stranded parallel beta sheets flanked by eight alpha helices on both sides and a small two stranded beta sheets, the C-terminal domain contains a six stranded beta sheet flanked by eight alpha helices, the two domains pack very tightly and form a deep cleft with a UDP molecule bound, structure comparisons, overview
Crystal structure: wild-type and selenomethionine-labeled enzyme in complex with UDP and UDP-glucose, hanging drop vapour diffusion method, 5 mg/ml protein is mixed with 5 mM UDP-galactose and 5 mM quercetin at a 2:1 v/v ratio, mixed with an equal volume of reservoir solution containing 40% w/v PEG 3350, 0.2 M ammonium acetate, and 0.1 M sodium citrate, pH 5.6, equilibration over the reservoir solution at 20°C, 2-5 days, X-ray diffraction structure determination and analysis at 2.0-2.6 A resolution, molecular docking
Cloning: expression of His-tagged wild-type and mutant enzymes in Escherichia coli strain BL21(DE3), selenomethionine-labeled enzyme in Escherichia coli strain B834(DE3)
Purification: recombinant His-tagged wild-type and mutant enzymes from Escherichia coli strain BL21(DE3) by nickel affinity chromatography, anion exchange chromatography, and gel filtration
Names used: the enzyme belongs to the UGT superfamily; UDP flavonoid/triterpene GT; UGT71G1

Hong, B.S.; Kim, J.H.; Kim, N.Y.; Kim, B.G.; Chong, Y.; Ahn, J.H. Characterization of uridine-diphosphate dependent flavonoid glucosyltransferase from Oryza sativa (2007), J. Biochem. Mol. Biol., 40, 870-874.
Organisms: Oryza sativa
Substrates and products: UDP-alpha-D-glucose + kaempferol -> UDP + kaempferol 3-O-beta-D-glucoside (100% activity); UDP-glucose + luteolin -> UDP + ? (90% activity compared to kaempferol)
Cofactors: UDP (dependent)
Source tissue: whole plant
Molecular weight: 66000 Da (SDS-PAGE)
Cloning: expressed in Escherichia coli
Names used: RUGT-10

Griesser, M.; Vitzthum, F.; Fink, B.; Bellido, M.L.; Raasch, C.; Munoz-Blanco, J.; Schwab, W. Multi-substrate flavonol O-glucosyltransferases from strawberry (Fragaria * ananassa) achene and receptacle (2008), J. Exp. Bot., 59, 2611-2625.
Organisms: Fragaria x ananassa
Protein: strawberry
Natural substrates and products: UDP-alpha-D-glucose + isorhamnetin -> UDP + isorhamnetin 3-O-beta-D-glucoside (glucosylated by enzyme FaGT6 and FaGT7); UDP-alpha-D-glucose + kaempferol -> UDP + kaempferol 3-O-beta-D-glucoside (glucosylated by enzyme FaGT6 and FaGT7); UDP-alpha-D-glucose + quercetin -> UDP + quercetin 3-O-beta-D-glucoside (glucosylated by enzyme FaGT6 and FaGT7; product: enzyme FaGT7 produces quercetin 3-O-beta-D-glucoside and quercetin 4'-O-beta-D-glucoside in equal amounts plus small amounts of the 7-O and 3'-O-isomers)
Substrates and products: FaGT6 does not glucosylate 5-hydroxyflavone, 7-hydroxyflavone, coumarin, 4-hydroxycoumarin, 7-methoxycoumarin, catechin, epicatechin, 4-coumarate, 4-hydroxybenzoate, or 4-hydroxy-2,5-dimethyl-3-(2H)-furanone. UDP-alpha-D-glucuronoate or UDP-alpha-D-galactose do not serve as donors. FaGT7 does not glucosylate 4-hydroxycoumarin, 6-hydroxycoumarin, 7-methoxycoumarin, 4-hydroxy-2,5-dimethyl-3-(2H)-furanone, pelargonidin, malvidin, catechin, naringenin, apigenin, 5-hydroxyflavone; UDP-alpha-D-glucose + 1-naphthol -> UDP + naphthalen-1-yl beta-D-glucopyranoside (glucosylated by enzyme FaGT6 and FaGT7); UDP-alpha-D-glucose + 2-naphthol -> UDP + naphthalen-2-yl beta-D-glucopyranoside (glucosylated by enzyme FaGT6 and FaGT7); UDP-alpha-D-glucose + 3,7-dihdroxyflavone -> UDP + 3-[(beta-D-glucopyranosyl)oxy]-7-hydroxyflavone (glucosylated by enzyme FaGT6 and FaGT7); UDP-alpha-D-glucose + 3-hydroxycoumarin -> UDP + 3-[(beta-D-glucopyranosyl)oxy]-coumarin (glucosylated by enzyme FaGT6 and FaGT7); UDP-alpha-D-glucose + 3-hydroxyflavone -> UDP + 3-[(beta-D-glucopyranosyl)oxy]-flavone (glucosylated by enzyme FaGT6 and FaGT7); UDP-alpha-D-glucose + 6-hydroxycoumarin -> UDP + 6-[(beta-D-glucopyranosyl)oxy]-coumarin (glucosylated by enzyme FaGT6); UDP-alpha-D-glucose + 7-hydroxycoumarin -> UDP + 7-[(beta-D-glucopyranosyl)oxy]-coumarin (glucosylated by enzyme FaGT6 and FaGT7); UDP-alpha-D-glucose + daphnetin -> UDP + ? (glucosylated by enzyme FaGT6 and FaGT7); UDP-alpha-D-glucose + galangin -> UDP + galangin 3-O-beta-D-glucoside (glucosylated by enzyme FaGT6 and FaGT7); UDP-alpha-D-glucose + malvidin -> UDP + malvidin 3-O-beta-D-glucoside (glucosylated by enzyme FaGT6); UDP-alpha-D-glucose + morin -> UDP + morin 3-O-beta-D-glucoside (glucosylated by enzyme FaGT6); UDP-alpha-D-glucose + myricetin -> UDP + myricetin 3-O-beta-D-glucoside (glucosylated by enzyme FaGT6 and FaGT7); UDP-alpha-D-glucose + peonidin -> UDP + peonidin 3-O-beta-D-glucoside (glucosylated by enzyme FaGT6); UDP-alpha-D-glucose + petunidin -> UDP + petunidin 3-O-beta-D-glucoside (glucosylated by enzyme FaGT6); UDP-alpha-D-glucose + scopoletin -> UDP + ? (glucosylated by enzyme FaGT6 and FaGT7); UDP-alpha-D-glucose + taxifolin -> UDP + taxifolin 3-O-beta-D-glucoside (glucosylated by enzyme FaGT7); UDP-glucose + esculetin -> UDP + ? (glucosylated by enzyme FaGT6 and FaGT7)
KM: 0.0035 mM for isorhamnetin (pH 7.0, 30°C, enzyme FaGT7); 0.0053 mM for 3-hydroxyflavone (pH 7.0, 30°C, enzyme FaGT6); 0.6 mM for UDP-alpha-D-glucose (pH 7.0, 30°C, enzyme FaGT7); 2 mM for UDP-alpha-D-glucose (pH 7.0, 30°C, enzyme FaGT6)
Source tissue: achene; fruit; receptacle
Cloning: expressed in Escherichia coli BL21
Purification: affinity-purified on immobilized reduced glutathione resin
Names used: FaGT6; FaGT7